MNXR191568: reaction in the MetaNetX namespace

Reaction: 7'-O-demethylcephaeline (MNXM102132) + H2O (WATER) = protoemetine (MNXM1108080) + dopamine (MNXM205)
Mass and charge balanced.
Compounds:
- 7'-O-demethylcephaeline (MNXM102132; chebi:231589), C27H38N2O4, charge 2, SMILES CC[C@H]1C[NH+]2CCC3=C(C=C(OC)C(OC)=C3)[C@@H]2C[C@@H]1C[C@H]1[NH2+]CCC2=CC(O)=C(O)C=C21
- H2O (WATER; mnx:WATER), H2O, charge 0, SMILES [H]O[H]
- protoemetine (MNXM1108080; metacycM:CPD-14815), C19H28NO3, charge 1, SMILES CCC1C[NH+]2CCC3=C(C=C(OC)C(OC)=C3)[C@@H]2CC1CC=O
- dopamine (MNXM205; chebi:59905), C8H12NO2, charge 1, SMILES [NH3+]CCC1=CC=C(O)C(O)=C1

The same reaction in each source database:
- MetaCyc RXN-13794: dopamine + protoemetine => 7'-O-demethylcephaeline + H2O
- ModelSEED rxn48053: Dopamine + protoemetine = H2O + 7'-O-demethylcephaeline
